Relations of Homo sapiens FAM218A in Comparative Toxicogenomics Database, through Pathway Commons

FAM218A is affected by aflatoxin B1 [PMID 30157460]; benzo[a]pyrene [PMID 22316170, 27901495]; benzo[e]pyrene [PMID 30157460]; formaldehyde [PMID 23649840]; methapyrilene [PMID 30157460]; methylmercury chloride [PMID 28001369]; silicon dioxide [PMID 25895662]; valproic acid [PMID 28001369, 29154799]; vorinostat [PMID 27188386].